AJUBA-GFI1-HDAC1 complex
Homo sapiens, CORUM

The majority of Gfi1 repression activity is dependent upon HDAC function. However, a residual repression activity is present in inhibitor-treated samples suggesting Gfi1 and Ajuba utilize as yet unidentified non-HDAC-dependent repression mechanism(s).

Functions: negative regulation of DNA-templated transcription
Disease: It has been demonstrated that SCN (severe congenital neutropenia)-associated mutations in GFI1 generate dominant-negative-acting proteins (GFI1N382S), which selectively deprepress GFI1 target genes such as CSF1. A SNAG domain mutant protein (Gfi1P2A) also functioned in a dominant negative manner;however, a protein with both mutations (Gfi1P2A N382S) lacked dominant negative activity.
Cell line: Jurkat T cell nuclear extracts
Purification: coimmunoprecipitation; molecular sieving
Reference: PMID 18805794

Subunits (3):
- AJUBA (ajuba LIM protein): LIM domain-containing protein ajuba
- GFI1 (growth factor independent 1 transcriptional repressor): Zinc finger protein Gfi-1
- HDAC1 (histone deacetylase 1): Histone deacetylase 1
